Reaction: NAD(P) (MNXM137) + succinate semialdehyde (MNXM172) + H2O (WATER) = NAD(P)H (MNXM162231) + succinate (MNXM25)
Not balanced or not checked.
Compounds:
- NAD(P) (MNXM137; metacycM:NAD-P-OR-NOP), C21H25N7O14P2*, charge -1, SMILES [*]O[C@@H]1[C@H](O)[C@@H](COP(=O)([O-])OP(=O)([O-])OC[C@H]2O[C@@H]([N+]3=CC=CC(C(N)=O)=C3)[C@H](O)[C@@H]2O)O[C@H]1N1C=NC2=C(N)N=CN=C21
- succinate semialdehyde (MNXM172; chebi:57706), C4H5O3, charge -1, SMILES O=CCCC(=O)[O-]
- H2O (WATER; mnx:WATER), H2O, charge 0, SMILES [H]O[H]
- NAD(P)H (MNXM162231; metacycM:NADH-P-OR-NOP), C21H26N7O14P2*, charge -2, SMILES [*]O[C@@H]1[C@H](O)[C@@H](COP(=O)([O-])OP(=O)([O-])OC[C@H]2O[C@@H](N3C=CCC(C(N)=O)=C3)[C@H](O)[C@@H]2O)O[C@H]1N1C=NC2=C1N=CN=C2N
- succinate (MNXM25; chebi:30031), C4H4O4, charge -2, SMILES O=C([O-])CCC(=O)[O-]

The same reaction in each source database:
- MetaCyc: succinate semialdehyde + NAD(P)+ + H2O => NAD(P)H + succinate + 2 H+
- ModelSEED: H2O + 4-Oxobutanoate + NAD-P-OR-NOP = Succinate + 2 H+ + NADH-P-OR-NOP

Names: succinate-semialdehyde:NAD(P)+ oxidoreductase; RXN0-5293.c; succinate semialdehyde dehydrogenase (nicotinamide adenine dinucleotide (phosphate)); succinate-semialdehyde dehydrogenase [NAD(P)+]; succinate-semialdehyde dehydrogenase [NAD(P)]; succinate-semialdehyde dehydrogenase [NAD(P)(+)]
EC numbers: 1.2.1.16 (succinate-semialdehyde dehydrogenase [NAD(P)(+)])
Source identifiers: MetaCyc RXN0-5293, ModelSEED rxn26302
MetaNetX MNXR123246
